Tumorigenic proteins significantly upregulated in the IMR-32 cells mapped to the MYCN proto-oncogene, bHLH transcription factor (MYCN) pathway
Tumorigenic proteins upregulated in the MYCN-amplified IMR-32 human neuroblastoma cells promote proliferation and migration. Hayat Zaatiti, et al. Int J Oncol. 2018 Mar;52(3):787-803. PMC5807036, F2

Tumorigenic proteins significantly upregulated in the IMR-32 cells mapped to the MYCN proto-oncogene, bHLH transcription factor (MYCN) pathway. (A) STRING pathway analysis revealed interactions between molecules of activated upstream regulators in IMR-32 cells as predicted by IPA. Of importance are the various proteins with hubs (multiple edges, red circles), including Sp1 transcription factor (SP1), MYC, MYCN, hypoxia-inducible factor-1α (HIF-1α), high mobility group protein A1 (HMGA1), INSR, KIT ligand (KITLG), sterol regulatory element binding transcription factor 2 (SREBF2) and SREBF1. (B) STRING pathway analysis also focused on the strong interactions between the activated upstream regulators which HMGA1, MYCN and BIRC5 mapped to. Of particular interest are the hubs, including MYCN, MYC, SP1, HIF-1α, SREBF1, BIRC5, HMGA1 and INSR that affiliated with one or more of our validated targets.

Possible Homo sapiens genes, matched automatically to the figure's text: ANGPT2, HIF1A, SREBF1, SP1, L1CAM, INSR, EIF4E, MYC, MYCN, KITLG, SCAP, IL3, FLI1
Possible Mus musculus genes, matched automatically to the figure's text: Angpt2, Hif1a, Srebf1, Sp1, L1cam, Insr, Eif4e, Myc, Mycn, Scap, Il3, Fli1
